Transport reactions in Candidatus Midichloria mitochondrii (part 3 of 3)
Subsystem of Lesiczka2024 - Genome-scale Metabolic Model Midichloria mitochondrii (BioModels MODEL2404170001), a genome-scale metabolic model of Candidatus Midichloria mitochondrii. It holds 349 reactions and 62 genes.
The model assigns no subsystems; reactions are grouped by the KEGG pathway of their KEGG reaction, so a group may be only a fragment of its pathway.

251. Phosphatidate transport via ABC system (n-C12:0, periplasm)
   ATP [cytosol] + H2O [cytosol] + 1,2-didodecanoyl-sn-glycerol 3-phosphate [cytosol] → ADP [cytosol] + H+ [cytosol] + 1,2-didodecanoyl-sn-glycerol 3-phosphate [periplasm] + Phosphate [cytosol]
   Genes: Ir9_Mm_00523 or Ir9_Mm_01006 or Ir9_Mm_01269

252. Phosphatidate transport via ABC system (n-C14:0, periplasm)
   ATP [cytosol] + H2O [cytosol] + 1,2-ditetradecanoyl-sn-glycerol 3-phosphate [cytosol] → ADP [cytosol] + H+ [cytosol] + 1,2-ditetradecanoyl-sn-glycerol 3-phosphate [periplasm] + Phosphate [cytosol]
   Genes: Ir9_Mm_01006 or Ir9_Mm_01269

253. Phosphatidate transport via ABC system (n-C14:1, periplasm)
   ATP [cytosol] + H2O [cytosol] + 1,2-ditetradec-7-enoyl-sn-glycerol 3-phosphate [cytosol] → ADP [cytosol] + H+ [cytosol] + 1,2-ditetradec-7-enoyl-sn-glycerol 3-phosphate [periplasm] + Phosphate [cytosol]
   Genes: Ir9_Mm_01006 or Ir9_Mm_01269

254. Phosphatidate transport via ABC system (n-C16:0, periplasm)
   ATP [cytosol] + H2O [cytosol] + 1,2-dihexadecanoyl-sn-glycerol 3-phosphate [cytosol] → ADP [cytosol] + H+ [cytosol] + 1,2-dihexadecanoyl-sn-glycerol 3-phosphate [periplasm] + Phosphate [cytosol]
   Genes: Ir9_Mm_00523 or Ir9_Mm_01006 or Ir9_Mm_01269

255. Phosphatidate transport via ABC system (n-C16:1, periplasm)
   ATP [cytosol] + H2O [cytosol] + 1,2-dihexadec-9-enoyl-sn-glycerol 3-phosphate [cytosol] → ADP [cytosol] + H+ [cytosol] + 1,2-dihexadec-9-enoyl-sn-glycerol 3-phosphate [periplasm] + Phosphate [cytosol]
   Genes: Ir9_Mm_00523 or Ir9_Mm_01006 or Ir9_Mm_01269

256. Phosphatidate transport via ABC system (n-C18:0, periplasm)
   ATP [cytosol] + H2O [cytosol] + 1,2-dioctadecanoyl-sn-glycerol 3-phosphate [cytosol] → ADP [cytosol] + H+ [cytosol] + 1,2-dioctadecanoyl-sn-glycerol 3-phosphate [periplasm] + Phosphate [cytosol]
   Genes: Ir9_Mm_00523 or Ir9_Mm_01006 or Ir9_Mm_01269

257. Phosphatidate transport via ABC system (n-C18:1, periplasm)
   ATP [cytosol] + H2O [cytosol] + 1,2-dioctadec-11-enoyl-sn-glycerol 3-phosphate [cytosol] → ADP [cytosol] + H+ [cytosol] + 1,2-dioctadec-11-enoyl-sn-glycerol 3-phosphate [periplasm] + Phosphate [cytosol]
   Genes: Ir9_Mm_00523 or Ir9_Mm_01006 or Ir9_Mm_01269

258. Phenylacetaldehyde transport  extracellular
   Phenylacetaldehyde [cytosol] ⇌ Phenylacetaldehyde [extracellular space]

259. Phosphatidylethanolamine transport via ABC system (n-C12:0, periplasm)
   ATP [cytosol] + H2O [cytosol] + Phosphatidylethanolamine (didodecanoyl, n-C12:0) [cytosol] → ADP [cytosol] + H+ [cytosol] + Phosphatidylethanolamine (didodecanoyl, n-C12:0) [periplasm] + Phosphate [cytosol]
   Genes: Ir9_Mm_00523 or Ir9_Mm_01006 or Ir9_Mm_01269

260. Phosphatidylethanolamine transport via ABC system (n-C14:0, periplasm)
   ATP [cytosol] + H2O [cytosol] + Phosphatidylethanolamine (ditetradecanoyl, n-C14:0) [cytosol] → ADP [cytosol] + H+ [cytosol] + Phosphatidylethanolamine (ditetradecanoyl, n-C14:0) [periplasm] + Phosphate [cytosol]
   Genes: Ir9_Mm_00523 or Ir9_Mm_01006 or Ir9_Mm_01269

261. Phosphatidylethanolamine transport via ABC system (n-C14:1, periplasm)
   ATP [cytosol] + H2O [cytosol] + Phosphatidylethanolamine (ditetradec-7-enoyl, n-C14:1) [cytosol] → ADP [cytosol] + H+ [cytosol] + Phosphatidylethanolamine (ditetradec-7-enoyl, n-C14:1) [periplasm] + Phosphate [cytosol]
   Genes: Ir9_Mm_00523 or Ir9_Mm_01006 or Ir9_Mm_01269

262. Phosphatidylethanolamine transport via ABC system (n-C16:0, periplasm)
   ATP [cytosol] + H2O [cytosol] + Phosphatidylethanolamine (dihexadecanoyl, n-C16:0) [cytosol] → ADP [cytosol] + H+ [cytosol] + Phosphatidylethanolamine (dihexadecanoyl, n-C16:0) [periplasm] + Phosphate [cytosol]
   Genes: Ir9_Mm_00523 or Ir9_Mm_01006 or Ir9_Mm_01269

263. Phosphatidylethanolamine transport via ABC system (n-C16:1, periplasm)
   ATP [cytosol] + H2O [cytosol] + Phosphatidylethanolamine (dihexadec-9enoyl, n-C16:1) [cytosol] → ADP [cytosol] + H+ [cytosol] + Phosphatidylethanolamine (dihexadec-9enoyl, n-C16:1) [periplasm] + Phosphate [cytosol]
   Genes: Ir9_Mm_00523 or Ir9_Mm_01006 or Ir9_Mm_01269

264. Phosphatidylethanolamine transport via ABC system (n-C18:0, periplasm)
   ATP [cytosol] + H2O [cytosol] + Phosphatidylethanolamine (dioctadecanoyl, n-C18:0) [cytosol] → ADP [cytosol] + H+ [cytosol] + Phosphatidylethanolamine (dioctadecanoyl, n-C18:0) [periplasm] + Phosphate [cytosol]
   Genes: Ir9_Mm_00523 or Ir9_Mm_01006 or Ir9_Mm_01269

265. Phosphatidylethanolamine transport via ABC system (n-C18:1, periplasm)
   ATP [cytosol] + H2O [cytosol] + Phosphatidylethanolamine (dioctadec-11-enoyl, n-C18:1) [cytosol] → ADP [cytosol] + H+ [cytosol] + Phosphatidylethanolamine (dioctadec-11-enoyl, n-C18:1) [periplasm] + Phosphate [cytosol]
   Genes: Ir9_Mm_00523 or Ir9_Mm_01006 or Ir9_Mm_01269

266. Phosphatidylglycerol transport via ABC system (n-C12:0, periplasm)
   ATP [cytosol] + H2O [cytosol] + Phosphatidylglycerol (didodecanoyl, n-C12:0) [cytosol] → ADP [cytosol] + H+ [cytosol] + Phosphatidylglycerol (didodecanoyl, n-C12:0) [periplasm] + Phosphate [cytosol]
   Genes: Ir9_Mm_00523 or Ir9_Mm_01006 or Ir9_Mm_01269

267. Phosphatidylglycerol transport via ABC system (n-C14:0, periplasm)
   ATP [cytosol] + H2O [cytosol] + Phosphatidylglycerol (ditetradecanoyl, n-C14:0) [cytosol] → ADP [cytosol] + H+ [cytosol] + Phosphatidylglycerol (ditetradecanoyl, n-C14:0) [periplasm] + Phosphate [cytosol]
   Genes: Ir9_Mm_00523 or Ir9_Mm_01006 or Ir9_Mm_01269

268. Phosphatidylglycerol transport via ABC system (n-C14:1, periplasm)
   ATP [cytosol] + H2O [cytosol] + Phosphatidylglycerol (ditetradec-7-enoyl, n-C14:1) [cytosol] → ADP [cytosol] + H+ [cytosol] + Phosphatidylglycerol (ditetradec-7-enoyl, n-C14:1) [periplasm] + Phosphate [cytosol]
   Genes: Ir9_Mm_00523 or Ir9_Mm_01006 or Ir9_Mm_01269

269. Phosphatidylglycerol transport via ABC system (n-C16:0, periplasm)
   ATP [cytosol] + H2O [cytosol] + Phosphatidylglycerol (dihexadecanoyl, n-C16:0) [cytosol] → ADP [cytosol] + H+ [cytosol] + Phosphatidylglycerol (dihexadecanoyl, n-C16:0) [periplasm] + Phosphate [cytosol]
   Genes: Ir9_Mm_00523 or Ir9_Mm_01006 or Ir9_Mm_01269

270. Phosphatidylglycerol transport via ABC system (n-C16:1, periplasm)
   ATP [cytosol] + H2O [cytosol] + Phosphatidylglycerol (dihexadec-9-enoyl, n-C16:1) [cytosol] → ADP [cytosol] + H+ [cytosol] + Phosphatidylglycerol (dihexadec-9-enoyl, n-C16:1) [periplasm] + Phosphate [cytosol]
   Genes: Ir9_Mm_00523 or Ir9_Mm_01006 or Ir9_Mm_01269

271. Phosphatidylglycerol transport via ABC system (n-C18:0, periplasm)
   ATP [cytosol] + H2O [cytosol] + Phosphatidylglycerol (dioctadecanoyl, n-C18:0) [cytosol] → ADP [cytosol] + H+ [cytosol] + Phosphatidylglycerol (dioctadecanoyl, n-C18:0) [periplasm] + Phosphate [cytosol]
   Genes: Ir9_Mm_00523 or Ir9_Mm_01006 or Ir9_Mm_01269

272. Phosphatidylglycerol transport via ABC system (n-C18:1, periplasm)
   ATP [cytosol] + H2O [cytosol] + Phosphatidylglycerol (dioctadec-11-enoyl, n-C18:1) [cytosol] → ADP [cytosol] + H+ [cytosol] + Phosphatidylglycerol (dioctadec-11-enoyl, n-C18:1) [periplasm] + Phosphate [cytosol]
   Genes: Ir9_Mm_00523 or Ir9_Mm_01006 or Ir9_Mm_01269

273. Phosphatidylglycerophosphate transport via ABC system (n-C12:0, periplasm)
   ATP [cytosol] + H2O [cytosol] + Phosphatidylglycerophosphate (didodecanoyl, n-C12:0) [cytosol] → ADP [cytosol] + H+ [cytosol] + Phosphatidylglycerophosphate (didodecanoyl, n-C12:0) [periplasm] + Phosphate [cytosol]
   Genes: Ir9_Mm_00523 or Ir9_Mm_01006 or Ir9_Mm_01269

274. Phosphatidylglycerophosphate transport via ABC system (n-C14:0, periplasm)
   ATP [cytosol] + H2O [cytosol] + Phosphatidylglycerophosphate (ditetradecanoyl, n-C14:0) [cytosol] → ADP [cytosol] + H+ [cytosol] + Phosphatidylglycerophosphate (ditetradecanoyl, n-C14:0) [periplasm] + Phosphate [cytosol]
   Genes: Ir9_Mm_00523 or Ir9_Mm_01006 or Ir9_Mm_01269

275. Phosphatidylglycerophosphate transport via ABC system (n-C14:1, periplasm)
   ATP [cytosol] + H2O [cytosol] + Phosphatidylglycerophosphate (ditetradec-7-enoyl, n-C14:1) [cytosol] → ADP [cytosol] + H+ [cytosol] + Phosphatidylglycerophosphate (ditetradec-7-enoyl, n-C14:1) [periplasm] + Phosphate [cytosol]
   Genes: Ir9_Mm_00523 or Ir9_Mm_01006 or Ir9_Mm_01269

276. Phosphatidylglycerophosphate transport via ABC system (n-C16:0, periplasm)
   ATP [cytosol] + H2O [cytosol] + Phosphatidylglycerophosphate (dihexadecanoyl, n-C16:0) [cytosol] → ADP [cytosol] + H+ [cytosol] + Phosphatidylglycerophosphate (dihexadecanoyl, n-C16:0) [periplasm] + Phosphate [cytosol]
   Genes: Ir9_Mm_00523 or Ir9_Mm_01006 or Ir9_Mm_01269

277. Phosphatidylglycerophosphate transport via ABC system (n-C16:1, periplasm)
   ATP [cytosol] + H2O [cytosol] + Phosphatidylglycerophosphate (dihexadec-9-enoyl, n-C16:1) [cytosol] → ADP [cytosol] + H+ [cytosol] + Phosphatidylglycerophosphate (dihexadec-9-enoyl, n-C16:1) [periplasm] + Phosphate [cytosol]
   Genes: Ir9_Mm_00523 or Ir9_Mm_01006 or Ir9_Mm_01269

278. Phosphatidylglycerophosphate transport via ABC system (n-C18:0, periplasm)
   ATP [cytosol] + H2O [cytosol] + Phosphatidylglycerophosphate (dioctadecanoyl, n-C18:0) [cytosol] → ADP [cytosol] + H+ [cytosol] + Phosphatidylglycerophosphate (dioctadecanoyl, n-C18:0) [periplasm] + Phosphate [cytosol]
   Genes: Ir9_Mm_00523 or Ir9_Mm_01006 or Ir9_Mm_01269

279. Phosphatidylglycerophosphate transport via ABC system (n-C18:1, periplasm)
   ATP [cytosol] + H2O [cytosol] + Phosphatidylglycerophosphate (dioctadec-11-enoyl, n-C18:1) [cytosol] → ADP [cytosol] + H+ [cytosol] + Phosphatidylglycerophosphate (dioctadec-11-enoyl, n-C18:1) [periplasm] + Phosphate [cytosol]
   Genes: Ir9_Mm_00523 or Ir9_Mm_01006 or Ir9_Mm_01269

280. Protoheme transport via ABC system (periplasm), EC 3.6.3.41
   ATP [cytosol] + H2O [cytosol] + Protoheme [cytosol] → ADP [cytosol] + H+ [cytosol] + Protoheme [periplasm] + Phosphate [cytosol]
   Genes: Ir9_Mm_00193 or Ir9_Mm_01133 or (Ir9_Mm_00193 and Ir9_Mm_00847)

281. Protoheme transport irreversible out via diffusion (periplasm to extracellular)
   Protoheme [periplasm] → Protoheme [extracellular space]

282. Heme ton dependend transport system  extracellular to periplasm
   H+ [periplasm] + Protoheme [extracellular space] → H+ [cytosol] + Protoheme [periplasm]
   Genes: Ir9_Mm_00865 and Ir9_Mm_00866

283. PHEabc
   ATP [cytosol] + H2O [cytosol] + L-Phenylalanine [extracellular space] → ADP [cytosol] + H+ [cytosol] + L-Phenylalanine [cytosol] + Phosphate [cytosol]
   Genes: Ir9_Mm_00841

284. PIMEtr
   Pimelate [extracellular space] → Pimelate [cytosol]

285. Phosphate transport via diffusion (extracellular to periplasm)
   Phosphate [extracellular space] ⇌ Phosphate [periplasm]
   Genes: Ir9_Mm_00902

286. Phosphate transport via ABC system (uptake, periplasm), EC 3.6.3.27
   ATP [cytosol] + H2O [cytosol] + Phosphate [periplasm] → ADP [cytosol] + H+ [cytosol] + 2 Phosphate [cytosol]
   Genes: Ir9_Mm_00441

287. Pantothenate transport via diffusion (extracellular to periplasm)
   (R)-Pantothenate [extracellular space] ⇌ (R)-Pantothenate [periplasm]

288. Pantothenate sodium symporter (periplasm)
   Sodium [periplasm] + (R)-Pantothenate [periplasm] → Sodium [cytosol] + (R)-Pantothenate [cytosol]
   Genes: Ir9_Mm_00085

289. Propanoyl phosphate transport (transport mechanism unknown - evidence from biolog data)
   Propanoyl phosphate [extracellular space] ⇌ Propanoyl phosphate [cytosol]

290. Propionate transport via diffusion
   Propionate (n-C3:0) [extracellular space] ⇌ Propionate (n-C3:0) [periplasm]
   Genes: Ir9_Mm_00902

291. H+/Propionate symporter (periplasm)
   H+ [periplasm] + Propionate (n-C3:0) [periplasm] → H+ [cytosol] + Propionate (n-C3:0) [cytosol]

292. L-Prolinylglycine transport via diffusion (extracellular to periplasm)
   L-Prolinylglycine [extracellular space] ⇌ L-Prolinylglycine [periplasm]

293. L-Prolinylglycine (Pro-Gly) transport via ABC system (periplasm)
   ATP [cytosol] + H2O [cytosol] + L-Prolinylglycine [periplasm] → ADP [cytosol] + H+ [cytosol] + Phosphate [cytosol] + L-Prolinylglycine [cytosol]

294. L-proline transport via ABC system
   ATP [cytosol] + H2O [cytosol] + L-Proline [extracellular space] → ADP [cytosol] + H+ [cytosol] + Phosphate [cytosol] + L-Proline [cytosol]
   Genes: Ir9_Mm_00841

295. L proline reversible transport via proton symport
   H+ [extracellular space] + L-Proline [extracellular space] → H+ [cytosol] + L-Proline [cytosol]
   Genes: Ir9_Mm_00042 or Ir9_Mm_00265

296. L-proline transport via diffusion (extracellular to periplasm)
   L-Proline [extracellular space] ⇌ L-Proline [periplasm]

297. L-proline reversible transport via proton symport (periplasm)
   H+ [periplasm] + L-Proline [periplasm] → H+ [cytosol] + L-Proline [cytosol]
   Genes: Ir9_Mm_00042 or Ir9_Mm_00265

298. Putrescine transport via ABC system, EC 3.6.3.31
   ATP [cytosol] + H2O [cytosol] + Putrescine [extracellular space] → ADP [cytosol] + H+ [cytosol] + Phosphate [cytosol] + Putrescine [cytosol]

299. Pyoverdine export system
   ATP [cytosol] + H2O [cytosol] + Pyoverdine P putida specific [periplasm] → ADP [cytosol] + H+ [cytosol] + Phosphate [cytosol] + Pyoverdine P putida specific [extracellular space]
   Genes: Ir9_Mm_00037

300. Pyruvate transport via diffusion (extracellular to periplasm)
   Pyruvate [extracellular space] ⇌ Pyruvate [periplasm]
   Genes: Ir9_Mm_00902

301. Pyruvate transport via sodium symport
   Sodium [periplasm] + Pyruvate [periplasm] → Sodium [cytosol] + Pyruvate [cytosol]

302. Riboflavin transport in via proton symport
   H+ [extracellular space] + Riboflavin C17H20N4O6 [extracellular space] → H+ [cytosol] + Riboflavin C17H20N4O6 [cytosol]

303. Salmochelin S4 Fe III transport via ton system extracellular
   H+ [periplasm] + Salmochelin-S4-Fe-III [extracellular space] → H+ [cytosol] + Salmochelin-S4-Fe-III [periplasm]
   Genes: Ir9_Mm_00865 and Ir9_Mm_00866

304. Salmochelin S4 Fe III transport via ABC system periplasm
   ATP [cytosol] + H2O [cytosol] + Salmochelin-S4-Fe-III [periplasm] → ADP [cytosol] + H+ [cytosol] + Phosphate [cytosol] + Salmochelin-S4-Fe-III [cytosol]

305. Salmochelin S4 transport via ABC system periplasm
   ATP [cytosol] + H2O [cytosol] + Salmochelin-S4 [cytosol] → ADP [cytosol] + H+ [cytosol] + Phosphate [cytosol] + Salmochelin-S4 [periplasm]
   Genes: Ir9_Mm_00523

306. Salmochelin S4 transport secretion periplasm
   H+ [periplasm] + Salmochelin-S4 [periplasm] → H+ [cytosol] + Salmochelin-S4 [extracellular space]

307. L-serine transport via ABC system
   ATP [cytosol] + H2O [cytosol] + L-Serine [extracellular space] → ADP [cytosol] + H+ [cytosol] + Phosphate [cytosol] + L-Serine [cytosol]
   Genes: Ir9_Mm_00841

308. Sulfite transport via diffusion (extracellular to periplasm)
   Sulfite [extracellular space] ⇌ Sulfite [periplasm]
   Genes: Ir9_Mm_00902

309. Sulfate transport via diffusion (extracellular to periplasm)
   Sulfate [extracellular space] ⇌ Sulfate [periplasm]
   Genes: Ir9_Mm_00902

310. Sulfate transport via ABC system (periplasm), EC 3.6.3.25
   ATP [cytosol] + H2O [cytosol] + Sulfate [periplasm] → ADP [cytosol] + H+ [cytosol] + Phosphate [cytosol] + Sulfate [cytosol]
   Genes: Ir9_Mm_00903

311. Succinate transport via proton symport
   H+ [extracellular space] + Succinate [extracellular space] → H+ [cytosol] + Succinate [cytosol]
   Genes: Ir9_Mm_00064 or Ir9_Mm_01053

312. Succinate transport via diffusion (extracellular to periplasm)
   Succinate [extracellular space] ⇌ Succinate [periplasm]

313. Succinate transport via proton symport (2 H) (periplasm)
   2 H+ [periplasm] + Succinate [periplasm] → 2 H+ [cytosol] + Succinate [cytosol]
   Genes: Ir9_Mm_01053

314. Sulfur diffusion
   Sulfur [extracellular space] ⇌ Sulfur [cytosol]
   Genes: none (spontaneous)

315. Thiamine transport via ABC system
   ATP [cytosol] + H2O [cytosol] + Thiamin [extracellular space] → ADP [cytosol] + H+ [cytosol] + Phosphate [cytosol] + Thiamin [cytosol]

316. Thiamine transprot (passive - red blood cell)
   Thiamin [extracellular space] ⇌ Thiamin [cytosol]

317. L-threonine transport via ABC system
   ATP [cytosol] + H2O [cytosol] + L-Threonine [extracellular space] → ADP [cytosol] + H+ [cytosol] + Phosphate [cytosol] + L-Threonine [cytosol]
   Genes: Ir9_Mm_00841

318. Thymine reversible transport via facilated diffusion
   Thymine [extracellular space] ⇌ Thymine [cytosol]
   Genes: Ir9_Mm_00999

319. TRPabc
   ATP [cytosol] + H2O [cytosol] + L-Tryptophan [extracellular space] → ADP [cytosol] + H+ [cytosol] + Phosphate [cytosol] + L-Tryptophan [cytosol]
   Genes: Ir9_Mm_00841

320. Thiosulfate transport via diffusion (extracellular to periplasm)
   Thiosulfate [extracellular space] ⇌ Thiosulfate [periplasm]
   Genes: Ir9_Mm_00902

321. Tetradecanoate transport via proton symport
   H+ [periplasm] + Tetradecanoate (n-C14:0) [periplasm] → H+ [cytosol] + Tetradecanoate (n-C14:0) [cytosol]

322. TYRabc
   ATP [cytosol] + H2O [cytosol] + L-Tyrosine [extracellular space] → ADP [cytosol] + H+ [cytosol] + Phosphate [cytosol] + L-Tyrosine [cytosol]
   Genes: Ir9_Mm_00841

323. L-tyrosine transport via diffusion (extracellular to periplasm)
   L-Tyrosine [extracellular space] ⇌ L-Tyrosine [periplasm]

324. L-tyrosine reversible transport via proton symport (periplasm)
   H+ [periplasm] + L-Tyrosine [periplasm] → H+ [cytosol] + L-Tyrosine [cytosol]
   Genes: Ir9_Mm_00511

325. Uracil transport via facilated diffusion
   Uracil [extracellular space] ⇌ Uracil [cytosol]
   Genes: Ir9_Mm_00999

326. Urea transport via facilitate diffusion
   Urea [extracellular space] ⇌ Urea [cytosol]

327. Uridine transport in via proton symport
   H+ [extracellular space] + Uridine [extracellular space] → H+ [cytosol] + Uridine [cytosol]
   Genes: Ir9_Mm_00850

328. L-valine transport via ABC system
   ATP [cytosol] + H2O [cytosol] + L-Valine [extracellular space] → ADP [cytosol] + H+ [cytosol] + Phosphate [cytosol] + L-Valine [cytosol]
   Genes: Ir9_Mm_00841

329. Major Facilitator(MFS) TCDB:2.A.18.6.3
   L-Aspartate [extracellular space] + Sodium [extracellular space] → L-Aspartate [cytosol] + Sodium [cytosol]
   Genes: Ir9_Mm_00833

330. Acetoin transport via ABC system
   R Acetoin [extracellular space] + ATP [cytosol] + H2O [cytosol] → R Acetoin [cytosol] + ADP [cytosol] + H+ [cytosol] + Phosphate [cytosol]
   Genes: Ir9_Mm_00037

331. Acetoin efflux  via ABC system
   R Acetoin [cytosol] + ATP [cytosol] + H2O [cytosol] → R Acetoin [extracellular space] + ADP [cytosol] + H+ [cytosol] + Phosphate [cytosol]
   Genes: Ir9_Mm_00037

332. Ubiquinol   cytochrome c reductase
   2 Ferricytochrome c C42H52FeN8O6S2 [cytosol] + 2 H+ [cytosol] + Ubiquinol-8 [cytosol] → 2 Ferrocytochrome c C42H53FeN8O6S2 [cytosol] + 2 H+ [periplasm] + Ubiquinone-8 [cytosol]
   Genes: Ir9_Mm_00052

333. Cytochrome c oxidase bb3  05 protons1 electron    periplasm
   2 Ferrocytochrome c C42H53FeN8O6S2 [cytosol] + H+ [cytosol] + 0.5 O2 [cytosol] → 2 Ferricytochrome c C42H52FeN8O6S2 [cytosol] + H2O [cytosol] + H+ [periplasm]
   Genes: Ir9_Mm_01244 and Ir9_Mm_01245 and Ir9_Mm_01247

334. Indole transport via proton symport, irreversible (periplasm)
   H+ [periplasm] + Indole [periplasm] → H+ [cytosol] + Indole [cytosol]
   Genes: Ir9_Mm_00250

335. Indole transport out via proton antiport  cytosolexternal
   H+ [periplasm] + Indole [cytosol] → H+ [cytosol] + Indole [extracellular space]
   Genes: Ir9_Mm_00210 or (Ir9_Mm_00938 and Ir9_Mm_01095)

336. Indole transport via diffusion (extracellular to periplasm)
   Indole [extracellular space] ⇌ Indole [periplasm]

337. Indole transport out via proton antiport  periplasmexternal
   H+ [periplasm] + Indole [periplasm] → H+ [cytosol] + Indole [extracellular space]
   Genes: Ir9_Mm_00210 or (Ir9_Mm_00938 and Ir9_Mm_01095)

338. Malate transport via proton symport (2 H) (periplasm)
   2 H+ [periplasm] + L-Malate [periplasm] → 2 H+ [cytosol] + L-Malate [cytosol]
   Genes: Ir9_Mm_01053

339. MALt3r
   H+ [extracellular space] + L-Malate [cytosol] → H+ [cytosol] + L-Malate [extracellular space]
   Genes: Ir9_Mm_00295

340. L malate reversible transport via proton symport
   H+ [extracellular space] + L-Malate [extracellular space] → H+ [cytosol] + L-Malate [cytosol]
   Genes: Ir9_Mm_00064 or Ir9_Mm_01053

341. Malate transport via diffusion (extracellular to periplasm)
   L-Malate [extracellular space] ⇌ L-Malate [periplasm]

342. Novobiocin transport via diffusion (extracellular to periplasm)
   Novobiocin [extracellular space] ⇌ Novobiocin [periplasm]
   Genes: none (spontaneous)

343. Novobiocin transport via TolC system
   H+ [periplasm] + Novobiocin [periplasm] → H+ [cytosol] + Novobiocin [extracellular space]
   Genes: Ir9_Mm_00250

344. Spermidine transport via ABC system (periplasm), EC 3.6.3.31
   ATP [cytosol] + H2O [cytosol] + Spermidine [periplasm] → ADP [cytosol] + H+ [cytosol] + Phosphate [cytosol] + Spermidine [cytosol]

345. Spermidine transport out via proton antiport (periplasm)
   H+ [periplasm] + Spermidine [cytosol] → H+ [cytosol] + Spermidine [periplasm]
   Genes: Ir9_Mm_00604

346. Toluene transport in via proton symport
   H+ [periplasm] + Toluene [periplasm] → H+ [cytosol] + Toluene [cytosol]

347. Toluene  transport out via proton antiport  cytosolexternal
   H+ [periplasm] + Toluene [cytosol] → H+ [cytosol] + Toluene [extracellular space]
   Genes: Ir9_Mm_00210 or (Ir9_Mm_00938 and Ir9_Mm_01095)

348. Toluene  outer membrane porin transport
   Toluene [extracellular space] ⇌ Toluene [periplasm]
   Genes: Ir9_Mm_00902

349. Toluene transport out via proton antiport  periplasmexternal
   H+ [periplasm] + Toluene [periplasm] → H+ [cytosol] + Toluene [extracellular space]
   Genes: Ir9_Mm_00210 or (Ir9_Mm_00938 and Ir9_Mm_01095)